RHEA:68240: L-methionine(in) + Na(+)(in) = L-methionine(out) + Na(+)(out)

Left side:
- L-methionine [L-methionine zwitterion] (inside): CHEBI:57844; formula C5H11NO2S, charge 0; SMILES CSCC[C@H]([NH3+])C(=O)[O-]
- Na(+) [sodium(1+)] (inside): CHEBI:29101; formula Na, charge 1; SMILES [Na+]
Right side:
- L-methionine [L-methionine zwitterion] (outside): CHEBI:57844; formula C5H11NO2S, charge 0; SMILES CSCC[C@H]([NH3+])C(=O)[O-]
- Na(+) [sodium(1+)] (outside): CHEBI:29101; formula Na, charge 1; SMILES [Na+]
Reaction SMILES (left to right): CSCC[C@H]([NH3+])C(=O)[O-].[Na+]>>CSCC[C@H]([NH3+])C(=O)[O-].[Na+]
Status: approved, transport across a membrane, chemically balanced.
Cross-references: Reactome R-HSA-352059.3; Reactome R-HSA-352108.3; Reactome R-HSA-352119.3; Reactome R-HSA-375473.3

Enzymes curated in Swiss-Prot (25 proteins, 9 organisms):
- Homo sapiens (Human): SLC6A19, Sodium-dependent neutral amino acid transporter B(0)AT1 (Q695T7; experimental; PMID:15286787); SLC38A4, Sodium-coupled neutral amino acid transporter 4 (Q969I6; physiological direction right-to-left; experimental; PMID:33928121); SLC38A2, Sodium-coupled neutral amino acid symporter 2 (Q96QD8; physiological direction right-to-left; by similarity); SLC38A1, Sodium-coupled neutral amino acid symporter 1 (Q9H2H9; physiological direction right-to-left; by similarity); SLC6A15, Sodium-dependent neutral amino acid transporter B(0)AT2 (Q9H2J7; experimental; PMID:16226721)
- Mus musculus (Mouse): Slc6a15, Sodium-dependent neutral amino acid transporter B(0)AT2 (Q8BG16; experimental; PMID:16185194); Slc38a2, Sodium-coupled neutral amino acid symporter 2 (Q8CFE6; physiological direction right-to-left; by similarity); Slc38a1, Sodium-coupled neutral amino acid symporter 1 (Q8K2P7; physiological direction right-to-left; by similarity); Slc38a4, Sodium-coupled neutral amino acid transporter 4 (Q8R1S9; physiological direction right-to-left; by similarity); Slc6a19, Sodium-dependent neutral amino acid transporter B(0)AT1 (Q9D687; by similarity)
- Rattus norvegicus (Rat): Slc6a15, Sodium-dependent neutral amino acid transporter B(0)AT2 (Q08469; by similarity); Slc6a19, Sodium-dependent neutral amino acid transporter B(0)AT1 (Q2A865; by similarity); Slc38a4, Sodium-coupled neutral amino acid transporter 4 (Q9EQ25; physiological direction right-to-left; experimental; PMID:11118514); Slc38a2, Sodium-coupled neutral amino acid symporter 2 (Q9JHE5; physiological direction right-to-left; experimental; PMID:10747860, PMID:10859363); Slc38a1, Sodium-coupled neutral amino acid symporter 1 (Q9JM15; physiological direction right-to-left; experimental; PMID:11692272, PMID:11756489, PMID:12684517)
- Bos taurus (Bovine): SLC38A2, Sodium-coupled neutral amino acid symporter 2 (A2VE31; physiological direction right-to-left; by similarity); SLC6A15, Sodium-dependent neutral amino acid transporter B(0)AT2 (Q9XS59; by similarity)
- Danio rerio (Zebrafish) (Brachydanio rerio): slc38a2, Sodium-coupled neutral amino acid symporter 2 (Q5SPB1; physiological direction right-to-left; by similarity)
- Gallus gallus (Chicken): SLC38A2, Sodium-coupled neutral amino acid symporter 2 (Q5F468; physiological direction right-to-left; by similarity)
- Pan paniscus (Pygmy chimpanzee) (Bonobo): SLC38A2, Sodium-coupled neutral amino acid symporter 2 (A1YG32; physiological direction right-to-left; by similarity)
- Pongo abelii (Sumatran orangutan) (Pongo pygmaeus abelii): SLC38A1, Sodium-coupled neutral amino acid symporter 1 (Q5R443; physiological direction right-to-left; by similarity); SLC6A19, Sodium-dependent neutral amino acid transporter B(0)AT1 (Q5R6J1; by similarity); SLC6A15, Sodium-dependent neutral amino acid transporter B(0)AT2 (Q5R9C2; by similarity); SLC38A4, Sodium-coupled neutral amino acid transporter 4 (Q5RE87; physiological direction right-to-left; by similarity)
- Xenopus tropicalis (Western clawed frog) (Silurana tropicalis): slc38a2, Sodium-coupled neutral amino acid symporter 2 (Q5XH90; physiological direction right-to-left; by similarity)

Literature: PMID:16226721, PMID:16185194, PMID:12684517, PMID:15286787
